Curated chemical-gene interactions, Comparative Toxicogenomics Database
Organism: Homo sapiens

The compound analog results in increased expression of mRNA:
- IL1B, IL6, TNF (PMID 21485829)

The compound results in increased activity of protein:
- CASP3 (PMID 22331707)

Compound: Talc (MeSH D013627)
